MNXR170063: reaction in the MetaNetX namespace

Reaction: 1-hexadecanoyl-sn-glycero-3-phosphocholine (MNXM1107742) + a cholesterol ester (MNXM1108465) = cholesterol (MNXM726122) + a 1-hexadecanoyl-2-acyl-sn-glycero-3-phosphocholine (MNXM727588)
Not balanced or not checked.
Compounds:
- 1-hexadecanoyl-sn-glycero-3-phosphocholine (MNXM1107742; chebi:72998), C24H50NO7P, charge 0, SMILES CCCCCCCCCCCCCCCC(=O)OC[C@@H](O)COP(=O)([O-])OCC[N+](C)(C)C
- a cholesterol ester (MNXM1108465; chebi:17002), C28H45O2*, charge 0, SMILES [*]C(=O)O[C@H]1CC[C@@]2(C)C(=CC[C@H]3[C@@H]4CC[C@H]([C@H](C)CCCC(C)C)[C@@]4(C)CC[C@@H]32)C1
- cholesterol (MNXM726122; chebi:16113), C27H46O, charge 0, SMILES CC(C)CCC[C@@H](C)[C@H]1CC[C@H]2[C@@H]3CC=C4C[C@@H](O)CC[C@]4(C)[C@H]3CC[C@]12C
- a 1-hexadecanoyl-2-acyl-sn-glycero-3-phosphocholine (MNXM727588; chebi:77369), C25H49NO8P*, charge 0, SMILES [*]C(=O)O[C@H](COC(=O)CCCCCCCCCCCCCCC)COP(=O)([O-])OCC[N+](C)(C)C

The same reaction in each source database:
- Rhea 53452: a 1-hexadecanoyl-2-acyl-sn-glycero-3-phosphocholine + cholesterol = a cholesterol ester + 1-hexadecanoyl-sn-glycero-3-phosphocholine
